# yorB to yorC operon

Organism: Bacillus subtilis 168
Source: SubtiWiki

Genes in order:
1. yorB (BSU_20440): unknown
2. yorC (BSU_20430): unknown

Repressed by: lexA
